Pathway figure: DLK regulates multiple responses to axonal damage
Paper: An axonal stress response pathway: degenerative and regenerative signaling by DLK. Elham Asghari Adib, et al. Curr Opin Neurobiol. 2018 Dec;53:110-119. PMC6536440, F1

Caption: DLK regulates multiple responses to axonal damage. DLK signaling becomes activated following axonal injury and regulates multiple cellular responses (in orange): neuronal death [,], axonal regeneration [,,,] and/or protection from degeneration [], depending upon the context (). Whether DLK promotes loss of dendrites and synaptic inputs is hypothesized based on discussed data [,,,–], but remains to be determined. The distal part of the axon, which becomes removed from the cell body undergoes Wallerian degeneration. This is also influenced by DLK signaling [,,]. In addition, DLK and downstream signaling components crosstalk with other factors that influence axonal degeneration, the NMNAT enzyme and Sarm1 NADylase [,,,].
